Nodal signaling pathway
Nodal Morphogens. Alexander F. Schier. Cold Spring Harb Perspect Biol. 2009 Nov;1(5):a003459. PMC2773646, Figure 1

The Nodal signaling pathway. After processing of the Nodal precursor by convertases, Nodal ligands signal through activin receptors and EGF-CFC coreceptors. Cerberus and Lefty act as extracellular inhibitors. MicroRNAs belonging to the miR-430 family target Nodal (zebrafish squint) and Lefty mRNAs for degradation and repression. Mir-15/16 represses the type II activin receptor. Rap2 is involved in the recycling of activin receptors whereas Dapper 2 targets activin receptor complexes for degradation in the lysosome. Pathway activation is mediated by phosphorylation of Smad2 and its association with Smad4 and transcription factors such as FoxH1, Mixer, and p53. Phospho-Smad2 is dephosphorylated by PPM1A and exported from the nucleus by RanBP3. Smad4 activity and stability is regulated by the ubiquitinase Ectodermin and the deubiquitinase FAM/Usp9x. See text for details.

Automatic matches of the figure's words to Homo sapiens gene names (unchecked): NODAL, SMAD2, SMAD4, PPM1A, RANBP3, FOXH1
